A KEGG ortholog group

Reactions catalysed
* (R,R)-Butane-2,3-diol + NAD+ <=> (R)-Acetoin + NADH + H+ (R02946)
* Ethanol + NAD+ <=> Acetaldehyde + NADH + H+ (R00754)
* Acetaldehyde + NAD+ + H2O <=> Acetate + NADH + H+ (R00710)

Pathways
* Glycolysis / Gluconeogenesis (map00010)
* Pyruvate metabolism (map00620)
* Butanoate metabolism (map00650)
* Metabolic pathways (map01100)
* Biosynthesis of secondary metabolites (map01110)
* Microbial metabolism in diverse environments (map01120)

Functional classification
* Enzymes > 1. Oxidoreductases > 1.1  Acting on the CH-OH group of donors > 1.1.1  With NAD+ or NADP+ as acceptor > 1.1.1.1  alcohol dehydrogenase
* Enzymes > 1. Oxidoreductases > 1.1  Acting on the CH-OH group of donors > 1.1.1  With NAD+ or NADP+ as acceptor > 1.1.1.4  (R,R)-butanediol dehydrogenase
* Enzymes > 1. Oxidoreductases > 1.2  Acting on the aldehyde or oxo group of donors > 1.2.1  With NAD+ or NADP+ as acceptor > 1.2.1.3  aldehyde dehydrogenase (NAD+)

This ortholog is alcohol / (R,R)-butanediol / aldehyde dehydrogenase.
KEGG ortholog K28615
Symbol: adh
EC: 1.1.1.1, 1.1.1.4, 1.2.1.3

Genes in model organisms
* Pseudomonas aeruginosa PAO1: PA2119

Cross-references
* COG: COG1063
* GO: 0004022 0000721 0004029

References
* Jendrossek D et al. Characterization of alcohol dehydrogenase genes of derepressible wild-type Alcaligenes eutrophus H16 and constitutive mutants. J Bacteriol 172:4844-51 (1990) PMID:2144274
* Steinbuchel A and Schlegel HG. A multifunctional fermentative alcohol dehydrogenase from the strict aerobe Alcaligenes eutrophus: purification and properties. Eur J Biochem 141:555-64 (1984) PMID:6378632
